Notch gene signaling pathway interactions
Notch signaling is significantly suppressed in basal cell carcinomas and activation induces basal cell carcinoma cell apoptosis. Feng-Tao Shi, et al. Mol Med Rep. 2017 Apr;15(4):1441-1454. PMC5364965, F2

Notch gene signaling pathway interactions. The Notch signaling pathway network was significantly differentially activated in hair follicle root sheaths compared with basal cell carcinomas. Genes and gene sets identified as significantly differentially expressed by microarray are presented with a dark background. JAG, jagged; LFNG, LFNG O-fucosylpeptide 3-beta-N-acetylglucosaminyltransferase; TACE, tumor necrosis factor-ACa disintegrin and metalloproteinase metalloprotease converting enzyme; DVL2, dishevelled2; NUMB, NUMB endocytic adaptor protein; PSEN, presenilin; NCSTN, nicastrin; APH, acylaminoacyl-peptide hydrolase; MAPK, mitogen-activated protein kinase; NCID, Notch intracellular cytoplasmic domain; MAML, mastermind-like protein; HAT, histone acetyltransferase; SKIP, Ski-interacting protein; RBP-J, Recombining binding protein suppressor of Hairless; SMRT, Silencing Mediator for Retinoic acid and Thyroid hormone receptor; CtBP, C-terminal binding protein; CIR, CBF1 interacting corepressor; HDAC, histone deacetylase; HES, hairy and enhancer of split.

Candidate Homo sapiens genes, from OCR of the figure and alias matching: DVL2, NUMB, LFNG, HES1, NOTCH1, HES7, NOTCH2, NOTCH4, JAG1, JAG2, NCSTN
Candidate Mus musculus genes, from OCR of the figure and alias matching: Dvl2, Numb, Lfng, Hes1, Notch1, Hes7, Notch2, Notch4, Jag1, Jag2, Ncstn, cir
